Automatic matches of the figure's words to Homo sapiens gene names (unchecked): EBP, TRAF6, IL17RC, TRAF2

Caption: IL-17RA/RC signalling pathways (Figure adapted from Monin and Gaffen [3], and from Chung [4]). Homotypic interactions between the SEF/IL-17R (SEFIR) domains of the receptor and the adaptor Act1/CIKS are made possible by ligand (IL-17A/IL-17F/IL-17A/F) binding to the receptor complex. The nuclear factor kB (NF-kB) route, the CCAAT/enhancer-binding protein b (C/EBPb), and the mitogen-activated protein kinase (MAPK) pathways are all activated by the conventional IL-17 signalling pathway, which is started by Act1-induced K63 linked ubiquitination of TNF receptor associated factor 6 (TRAF6). Downstream target genes, such as those encoding proinflammatory cytokines, chemokines, and antimicrobial peptides, are then transcriptionally activated as a result. In contrast, noncanonical signalling relies on Act1 phosphorylation at amino acid 311, leading to recruitment of the RNA-binding protein HuR and formation of the TRAF2/TRAF5 complex, which sequesters the alternative splicing factor ASF/SF2 (mRNA-destabilizing) [3,4]
Paper: Pathogenic Role of IL-17 and Therapeutic Targeting of IL-17F in Psoriatic Arthritis and Spondyloarthropathies. Guillermo Sánchez-Rodríguez, et al. Int J Mol Sci. 2023 Jun;24(12). PMC10299014, F1
Pathway figure: IL-17RA/RC signalling pathways (Figure adapted from Monin and Gaffen , and from Chung )
